Caption: The biosynthetic pathway of carotenoids in plants. GGPP, Geranylgeranyl diphosphate; PSY, phytoene synthase; PDS, phytoene desaturase; ZDS, ζ-carotene desaturase; CRTISO, carotene isomerase; LCYB, lycopene β-cyclase; CYP97A3 and CYP97C1, cytochrome P450 enzymes; NSY, neoxanthin synthase; LCYE, lycopene ε-cyclase; CRTR-E, ε-carotene hydroxylase. Enzymes in red were examined in this study.
Paper: Functional Implication of β-Carotene Hydroxylases in Soybean Nodulation. Yun-Kyoung Kim, et al. Plant Physiol. 2013 Jul;162(3):1420-1433. PMC3707551, F1
Pathway figure: The biosynthetic pathway of carotenoids in plants
